# UreR regulon

Organism: Acinetobacter sp. ADP1
Source: RegPrecise 3
Regulator type: Transcription factor
Size: 14 genes in 3 operons
Method: comparative genomics reconstruction; positions are relative to the first gene's start codon

Regulated operons:
- dctA. Site: ACTGGTCTGACCAGT at -179 (score 5.8). Genes: dctA (ACIAD1026): aerobic C4-dicarboxylate transport protein.
- ACIAD3588-ACIAD3589-ACIAD3591-ACIAD3592. Sites: TCTGGTAAGACCAGG at -94 (score 4.6); CCAGGTCTGACCAGA at -84 (score 4.5). Genes: ACIAD3588: amino acid ABC transporter, periplasmic substrate-binding protein; ACIAD3589: amino acid ABC transporter, permease protein; ACIAD3591: amino acid ABC transporter, permease protein; ACIAD3592: amino acid ABC transporter, ATP-binding protein.
- ureD-ureA-ureB-ureC-ACIAD1092-ureE-ureF-ureG-ureJ. Site: ACTGATCAGACCAGT at -40 (score 5.2). Genes: ureD (ACIAD1088): urease accessory protein; ureA (ACIAD1089): Urease gamma subunit (EC 3.5.1.5); ureB (ACIAD1090): Urease beta subunit (EC 3.5.1.5); ureC (ACIAD1091): Urease alpha subunit (EC 3.5.1.5); ACIAD1092: putative alpha-ribazole-5'-Pphosphatase (cobalamin biosynthesis) with phosphoglycerate mutase-like domain; ureE (ACIAD1093): urease accessory protein; ureF (ACIAD1094): urease accessory protein; ureG (ACIAD1095): urease accessory protein; ureJ (ACIAD1096): Nickel transporter, HupE-UreJ family.

Regulator family: GntR/Others
Regulator locus tag: ACIAD1462
Regulog: UreR - Moraxellaceae
